Text mining of the figure suggests these Homo sapiens genes: EGF, JAG2, PTEN, NOTCH1, JUN, ATM, ATR, TSC1, TSC2, RHEB, BAX, BCL2

Caption: Overview of the signaling pathways regulating epidermal homeostasis. Fundamental signaling cascades involved in keratinocyte proliferation, differentiation, apoptosis, and response to stress or inflammation are depicted. ∆Np63α promotes basal progenitor proliferation, while NOTCH1 signaling drives their differentiation into suprabasal cells. The Sonic Hedgehog (SHH) pathway guides proliferation via induction of ∆Np63α and Bcl-2. PI3K/AKT signaling controls growth and proliferation through mTOR activation and FOXO inhibition. Wnt signaling maintains basal stem cell renewal and hemidesmosome organization. Inflammatory and stress responses activate MAPK cascades, leading to cytokine expression, differentiation, or apoptosis
Paper: Genetics of Darier’s Disease: New Insights into Pathogenic Mechanisms. Barbara Moschella, et al. Genes (Basel). 2025 Jun;16(6). PMC12191890, F6
Pathway figure: Signaling pathways regulating epidermal homeostasis
